Indole hydrazide compound ZJQ-24 inhibits angiogenesis and induces apoptosis cell death through abrogation of AKT/mTOR pathway in hepatocellular carcinoma
Indole hydrazide compound ZJQ-24 inhibits angiogenesis and induces apoptosis cell death through abrogation of AKT/mTOR pathway in hepatocellular carcinoma. Jing Liu, et al. Cell Death Dis. 2020 Oct;11(10):926. PMC7595202, F6

The PI3K/AKT/mTOR and JNK/IRS-1 signaling pathway is involved in ZJQ-24-induced apoptosis and cap-dependent translation in Hepatocellular Carcinoma.

Automatic matches of the figure's words to Homo sapiens gene names (unchecked): IRS1, PDK1, EIF4E, HIF1A
Automatic matches of the figure's words to Mus musculus gene names (unchecked): Pdk1, Eif4e, Hif1a
